# methyl-accepting chemotaxis protein PixJ
KEGG ortholog K11525
Symbol: pixJ

[Pathways]
Two-component system (map02020)

[Functional classification]
KEGG Orthology (KO) > Brite Hierarchies > Protein families: signaling and cellular processes > Bacterial motility proteins
Bacterial motility proteins > Pilus system > Positive phototactic motility proteins

[Genes in model organisms]
Synechocystis sp. PCC 6803: tsr or

[Cross-references]
COG: COG0840

[References]
Yoshihara S and Ikeuchi M. Phototactic motility in the unicellular cyanobacterium Synechocystis sp. PCC 6803. Photochem Photobiol Sci 3:512-8 (2004) PMID:15170479 [Synechocystis]
